Cardiac mitochondrion model: Heme Biosynthesis
Organism: Homo sapiens
4 reactions.
The model file names no subsystems; reactions are grouped by the subsystem or pathway that their identifiers have in BiGG, VMH, KEGG or MetaCyc, so a group may be only a fragment of its pathway.

1. 5 Aminolevulinate mitochondrial transport
   5-Amino-4-oxopentanoate [cytosol] ⇌ 5-Amino-4-oxopentanoate [mitochondrion]

2. Protoporphyrinogen IX mitochondrial transport
   Protoporphyrinogen IX [cytosol] ⇌ Protoporphyrinogen IX [mitochondrion]

3. Protoporphyrinogen oxidase  mitochondrial, EC 1.3.3.4
   3 O2 + 2 Protoporphyrinogen IX → 6 H2O + 2 Protoporphyrin  (mitochondrion)

4. Ferrochelatase  mitochondrial, EC 4.99.1.1
   Fe2+ + Protoporphyrin → 2 H+ + Protoheme C34H30FeN4O4  (mitochondrion)